MNXR167316: reaction in the MetaNetX namespace

Reaction: (5Z,8Z,11Z,14Z)-eicosatetraenoyl-CoA + 1-octadecanoyl-sn-glycero-3-phosphocholine = CoA + 1-octadecanoyl-2-(5Z,8Z,11Z,14Z-eicosatetraenoyl)-sn-glycero-3-phosphocholine
Mass and charge balanced.
Compounds:
- (5Z,8Z,11Z,14Z)-eicosatetraenoyl-CoA (MNXM1104493; chebi:57368), C41H62N7O17P3S, charge -4, SMILES CCCCC/C=C\C/C=C\C/C=C\C/C=C\CCCC(=O)SCCNC(=O)CCNC(=O)[C@H](O)C(C)(C)COP(=O)([O-])OP(=O)([O-])OC[C@H]1O[C@@H](N2C=NC3=C2N=CN=C3N)[C@H](O)[C@@H]1OP(=O)([O-])[O-]
- 1-octadecanoyl-sn-glycero-3-phosphocholine (MNXM734086; chebi:73858), C26H54NO7P, charge 0, SMILES CCCCCCCCCCCCCCCCCC(=O)OC[C@@H](O)COP(=O)([O-])OCC[N+](C)(C)C
- CoA (MNXM727276; chebi:57287), C21H32N7O16P3S, charge -4, SMILES CC(C)(COP(=O)([O-])OP(=O)([O-])OC[C@H]1O[C@@H](N2C=NC3=C2N=CN=C3N)[C@H](O)[C@@H]1OP(=O)([O-])[O-])[C@@H](O)C(=O)NCCC(=O)NCCS
- 1-octadecanoyl-2-(5Z,8Z,11Z,14Z-eicosatetraenoyl)-sn-glycero-3-phosphocholine (MNXM739502; chebi:74965), C46H84NO8P, charge 0, SMILES CCCCC/C=C\C/C=C\C/C=C\C/C=C\CCCC(=O)O[C@H](COC(=O)CCCCCCCCCCCCCCCCC)COP(=O)([O-])OCC[N+](C)(C)C

The same reaction in each source database:
- Rhea 37479: 1-octadecanoyl-sn-glycero-3-phosphocholine + (5Z,8Z,11Z,14Z)-eicosatetraenoyl-CoA = 1-octadecanoyl-2-(5Z,8Z,11Z,14Z-eicosatetraenoyl)-sn-glycero-3-phosphocholine + CoA
